Pathway figure: How the PI3K-AKT and MEK-ERK pathways regulate apoptosis in EGFR driven cancers
Paper: Targeting the PI3K signaling pathway in cancer. Kwok-Kin Wong, et al. Curr Opin Genet Dev. ;20(1):87. PMC2822054, F1
Candidate Homo sapiens genes, from OCR of the figure and alias matching: PDK1, GRB2, MDM2, MYC, CCND1, EGFR, ERBB3
Candidate Mus musculus genes, from OCR of the figure and alias matching: ras, Pdk1, Grb2, Mdm2, Myc, Ccnd1, Egfr, Erbb3

Caption: Schematic of how the PI3K-AKT and MEK-ERK pathways regulate apoptosis in EGFR driven cancers.
